Data on one enzyme class from the literature (BRENDA) (part 6 of 12)
Reaction: Thiol-dependent hydrolysis of ester, thioester, amide, peptide and isopeptide bonds formed by the C-terminal Gly of ubiquitin (a 76-residue protein attached to proteins as an intracellular targeting signal)
pH optimum in Homo sapiens: 7.5 [Wilkinson 1998]; 7.2 (assay at) [Falquet 1995, Gabriel 2002]; 7.8 (assay at) [Nishikawa 2003, Mitsui 2010]; 7.5 (assay at) [Case 2006]; 7.2-8.3 (broad optimum) [McCullough 2004]; 7.4 (assay at) [Boudreaux 2010]
pH range in Homo sapiens: 6-9 (analysis of pH dependence of the reaction, overview) [Case 2006]
Temperature optimum in Homo sapiens: 37 °C (assay at) [Falquet 1995, Gabriel 2002, McCullough 2004]; 22 °C (room temperature, assay at) [Nishikawa 2003]; 25 °C (assay at) [Case 2006, Boudreaux 2010]; 22 °C (assay at room temperature) [Mitsui 2010]
Temperature range in Homo sapiens: analysis of temperature dependence of the reaction, overview [Case 2006]
Thermal stability in Homo sapiens: 52 °C (thermodynamic of denaturation, enthalpy, entropy, Gibbs energy) [Larsen 1996]; 52 °C (reversible denaturation of wild-type isozymes L1 and L3, and of L1 mutants C90S, H161D, H161K, H161Y, thermodynamics) [Larsen 1996]
Storage in Homo sapiens: -60°C [Pickart 1985]
Oxidation stability in Homo sapiens: active-site thiol is very sensitive to oxidation and requires reductants [Wilkinson 1998]
Crystal structure in Homo sapiens: UCH-L3, crystal structure at 1.8 A resolution [Johnston 1997]; at 2.4 A resolution, x-ray crystallography. Overall fold resembles that of other ubiquitin hydrolases, including UCHL3. Geometry of the catalytic residues in the active site of UCH-L1 is distorted in such a way that the hydrolytic activity appears to be impossible without substrate induced conformational rearrangements [Das 2006]; purified recombinant wild-type and mutant GST-tagged enzymes, 35 mg/ml protein in 50 mM Tris-HCl, pH 7.4, 150 mM NaCl, 10 mM DTT, crystallization at room temperature, X-ray diffraction structure determination and analysis at 2.6 A resolution, molecular modeling, structure-function relationship [Das 2006]; hanging drop vapour diffusion method, 1.45 A resolution crystal structure of human UCH-L3 in complex with the inhibitor ubiquitin vinylmethyl ester [Misaghi 2005]; purified recombinant UCH37 catalytic domain, i.e. UCH37N, selenomethionine-substituted UCH37N, and of mutant C88A, sitting-drop vapor diffusion method, 14 mg/ml protein in 25 mM Tris-HCl, pH 7.5, 1 mM DTT, 20°C, versus a reservoir solution containing 22% PEG 4000, 0.2 M MgCl2, 0.1 M Tris-HCl, pH 8.5, and 3.5% xylitol, microseeding, X-ray diffraction structure determination and analysis at 2.2 A resolution [Nishio 2009]; purified recombinant wild-type UCH-L1 and the Parkinson disease-associated variant of the enzyme, mutant S18Y, bound to a ubiquitin-based suicide substrate, ubiquitin vinyl methyl ester, hanging drop vapour diffusion method, 25 mg/ml enzyme-UbVMe complex in 50 mM Tris-HCl, pH 7.4, 150 mM NaCl, and 10 mM DTT, are mixed with 2.4 M ammonium sulfate and 0.1 M bicine, pH 9.0, 2 months, X-ray diffraction structure determination and analysis at 2.4-2.85 A resolution, molecular replacement [Boudreaux 2010]; X-ray structure of UCHL1 co-crystallized with a peptide-based fluoromethylketone inhibitor, benzyloxycarbonyl-Val-Ala-Glu(gamma-methoxy) fluoromethylketone (Z-VAE(OMe)-FMK (VAEFMK)), at 2.35 A resolution is reported [Davies 2012]
Cloning in Homo sapiens: overexpression of wild-type and mutant isozymes L1 and L3 in Escherichia coli BL21(DE3) [Larsen 1996]; UCH-L1, UCH-L3 [Larsen 1996]; UBPY, DNA sequence determination and analysis, expression of gene fragment, residues 9-188, fused to GST in a bacterial expression system [Naviglio 1998]; UBPY, expression of wild-type enzyme and mutant D786A in NIH 3T3 cells [Naviglio 1998]; gene usp21, DNA sequence determination and analysis, located on chromosome 1q21, expression in COS cells, overexpression in U2O2 cells [Gong 2000]; isozymes ISOT-S and ISOT-L, cloning from brain mRNA, expression of both isozyme wild-types and mutant isozyme ISOT-S C335S in Escherichia coli strain MC1061 [Gabriel 2002]; isozyme L1: expression of wild-type and mutants in Escherichia coli DH5alphaPRO as His-tagged proteins [Nishikawa 2003]; gene uch-L1, DNA and amino acid sequence determination and analysis [Son 2003]; expression of His-tagged wild-type and mutant enzymes [Naito 2006]; expression of UCH-L1 in H1299 cells [Liu 2003]; expression in Escherichia coli as GST-tagged enzyme [McCullough 2004]; stable expression of HA-tagged wild-type UCH-L1 in murine NIH-3T3 cells, expression of FLAG-tagged or GFP-tagged wild-type UCH-L1 and mutants D30A and C90S in murine neural progenitor NP cells, the expression level is lower in NP cells derived from gad, i.e. gracile axonal dystrophy, mice compared to NP cells from wild-type mice, overview [Sakurai 2006]; expressiom of GFP-tagged wild-type UCH L1 and mutants in PC12 Tet-off cells and in CHO-AA8-Luc1 cells [Manago 2005]; overexpression of wild-type and mutant GST-tagged enzymes in Escherichia coli [Das 2006]; subcloned from pcDNA-UCH-L1 vector into pGEX-6P-1 vector. The resulting N-terminally fused GST-tagged protein expressed in Escherichia coli Rosetta strain [Das 2006]; expressed in Escherichia coli [Hassiepen 2007]; expressed in BAEC cells [Takami 2007]; human UCHL1 and bovine eNOS subcloned into D-TOPO and transferred into the mammalian expression vector pcDNA3.1 or pCAGGS, transfection of plasmid DNA in rat carotid artery [Takami 2007]; HEK-293 cells transiently transfected with FLAG (DYKDDDDK)-tagged UCH37 expression construct [Wicks 2006]; expressed in COS-7 cells [Bifsha 2007]; plasmids containing wild-type UCH-L1 and mutants with or without FLAG tag transiently transfected into Neuro2a, SH-SY5Y or COS-7 cells. NIH-3T3 cells stably expressing human UCH-L1 with a FLAG-HA double tag at the N-terminus. PGEX UCH-L1 vectors transformed into Escherichia coli BL21 [Kabuta 2008]
Cloning in Homo sapiens: COS-7 cells co-transfected with plasmids encoding His-tagged UCH-L1 and FLAG-tagged ubiquitin [Meray 2007]; Uch37N (amino acids 1-237) expressed from pET21a with a C-terminal 6× histidine tag in Escherichia coli BL21(DE3). HEK293 cells stably expressing Uch37 containing an amino-terminal 2 × HA epitope. Uch37 expressed as a carboxy- or amino-terminal fusion to the Gal4 activation domain or the Gal4 DNA-binding domain. GST-Uch37, GST-Uch37N (1-237), GST-Uch37C (238-329), wild-type 6× His-Flag-Uch37 and mutant C88A subcloned into pBacPAK8 with their respective epitope tags and expressed using the BacPAK baculovirus expression system, expressed in Sf21 insect cells. DNA encoding human Uch37FL, Uch37N (1-237), Adrm1, and the 19S complex subunits S1, S2, S3, S4, S5a, S5b, S6, S6, S7, S8, S9, S10a, S10b, S11, S12, S13, S14, S15 and p55 subcloned into pGAD or pGBD yeast two-hybrid vectors and transformed into the YRG-2 yeast strain [Yao 2006]; UCH-L3 subcloned into a pET28 expression vector bearing an N-terminal histidine tag. Full-length UCH-L3 expressed in Escherichia coli BL21(DE3) cells [Drag 2008]; into the pcDNA3.1-TOPO vector and expressed in HCT-116 or EC-109 cells [Yu 2008]; pcDNA3.1-UCH-L1 plasmid overexpressed in MCF7 and MCF7/Adr cells [Wang 2008]; expression vectors encoding HA epitope-tagged Cezanne (pHM6-Cezanne), GFP-tagged Cezanne (pEGFP-Cezanne) and enzymatically inactive forms mutated at the catalytic cysteine (pHM6-Cezanne C209S and pEGFP-Cezanne C209S). Expressed in HEK293 cells [Enesa 2008]; expression of a catalytically active UCH-L1 in a UCH-L1 negative EBV transformed lymphoblastoid cell line [Rolen 2009]; Flag-tagged wild-type or mutant Bap1 expressed in HEK-293 cells. HA-tagged Bap1 transiently expressed in HeLa cells [Misaghi 2009]; FLAG-HA tagged UCH-3 expressed in HeLa cells [Setsuie 2009]; recombinant UCH37 catalytic domain as N-terminally GST-tagged protein is expressed in Escherichia coli BL21(RIPL) [Nishio 2009]; expression of GST-tagged UCH-L1 in Escherichia coli strain Rosetta BL21(DE3) [Andersson 2009]; expression of GST-tagged wild-type and mutant enzymes in HEK-293 cells [Weber 2009]; gene rs5030732, genotyping and UCHL1 polymorphisms, expression analysis, overview [Wu 2010]; determination of the UCHL1 promoter DNA methylation status and the mechanisms for the heterogeneous UCHL1 expression pattern in renal epithelium and in renal cell carcinoma, overview. Semi-quantitative and real-time RT-PCR analysis [Seliger 2009a]
Cloning in Homo sapiens: gene rs5030732, genotyping [Zetterberg 2010]; expression of HA-tagged wild-type and mutant enzymes in HEK-293 cells [Bheda 2009a]; FLAG-tagged UCH-L1 overexpression in the SH-SY5Y human neuroblastoma cell line, which endogenously expresses UCH-L1 and alpha-synuclein, can be cytotoxic at high expression levels in these cells. Coexpression of wild-type UCH-L1, but not of the protective S18Y variant, in COS-7 cells increases levels of transfected alpha-synuclein by inhibiting its degradation, the amount of UCH-L1M in transfected cells correlates with the intracellular level of alpha-synuclein [Liu 2009b]; expression of GST-tagged wild-type UCHL1 and mutant S18Y in Escherichia coli strain BL21(Rosetta) [Boudreaux 2010]; UCHL1 gene, the gene and its proximal promoter with a classic TATA box 25 bp upstream of a G base determined to be the transcription start site from mRNA 5'-mapping analyses, gene ragulation, detailed overview [Day 2010]
Purification in Homo sapiens: recombinant wild-type and mutants of isozymes L1 and L3 from Escherichia coli BL21(DE3), to near homogeneity [Larsen 1996]; UCH-L1, UCH-L3 [Larsen 1996]; recombinant truncated GST-fusion protein of UBPY [Naviglio 1998]; isozyme ISOT-S from erythrocytes [Gabriel 2002]; partial, recombinant wild-type and mutant isozymes ISOT-S and ISOT-L from Escherichia coli [Gabriel 2002]; recombinant His-tagged wild-type and mutants of isozyme L1 expressed in Escherichia coli DH5alphaPRO [Nishikawa 2003]; recombinant GST-tagged enzyme from Escherichia coli [McCullough 2004]; by gel filtration [Das 2006]; recombinant wild-type and mutant GST-tagged enzymes from Escherichia coli by glutathione affinity chromatography and gel filtration [Das 2006]; recombinant [Misaghi 2005]; by anion exchange chromatography and gel filtration [Hassiepen 2007]; purification of GST-tagged UCH-L1 by gel filtration [Kabuta 2008]; on Ni-NTA resin [Meray 2007]; on Ni-NTA column [Yao 2006]; UCH-L3 purified on Ni-NTA column [Drag 2008]; wild-type and mutant Bap1-flag proteins immunopurified with alpha-flag beads [Misaghi 2009]; affinity purified [Setsuie 2009]; recombinant N-terminally GST-tagged UCH37 catalytic domain from Escherichia coli BL21(RIPL) by glutathione affinity chromatography, proteolytic removal of the GST-tag, and gel filtration [Nishio 2009]; recombinant GST-tagged UCH-L1 from Escherichia coli strain Rosetta BL21(DE3) by glutathione affinity chromatography [Andersson 2009]; recombinant GST-tagged wild-type UCHL1 and mutant S18Y from Escherichia coli strain BL21(Rosetta) by glutathione affinity chromatography, cleavage of the tag, and gel filtration [Boudreaux 2010]
Renaturation in Homo sapiens: reconstitution of the apoenzyme with Zn2+ at pH 5.5 under nondenaturing conditions completely restores activity [Gabriel 2002]
Application in Homo sapiens: analysis (the proportion of inclusion-bearing cells showing high levels of ubiquitin C-terminal hydrolase may provide a marker of the activity of a degenerative process) [Lowe 1990]; pharmacology (enzyme is a target for the development of antineoplastic agents) [Mullally 2001]; medicine (UCHL-1 expression is a contributory factor in the abnormal protein aggregation in dementia with Lewy bodies. Putative therapeutic target in the treatment of dementia with Lewy bodies) [Barrachina 2006]; medicine (overexpression of UCHL1 significantly attenuates tumor necrosis factor-alphainduced nuclear factor-kappa B activity in vascular cells and increases inhibitor of kappa B-alpha, possibly through the attenuation of kappa B-alpha ubiquitination, leading to decreased neointima in the balloon-injured artery) [Takami 2007]; medicine (UCHL1 is aberrantly regulated in frontotemporal dementia and parkinsonism linked to chromosome 17) [Schweitzer 2006]; medicine (targeting the UCH37-Smad7 complex may provide a new approach for treating human diseases in which there is overt up-regulation in TGF-beta signalling activity. Competing effects of ubiquitin ligases and DUBs in complex with Smad7 can serve to fine-tune responses to TGF-betas under various physiological and pathological conditions) [Wicks 2006]; drug development (three-step docking (DOCK, rough GOLD, and fine GOLD) and in vitro enzyme assay methods to identify UCH-L3 inhibitors. UCH-L3 inhibitors may be useful for future apoptosis-inducing anti-cancer drug development) [Hirayama 2007]; medicine (overexpression in chronic smokers may represent an early event in the complex transformation from normal epithelium to overt malignancy) [Carolan 2006]; medicine (possible involvement of UCH-L1 and UCH-L3 in the pathogenesis and progression of breast cancer. High UCH-L1 mRNA level is significantly associated with negative estrogen receptor status and negative progesterone receptor status. Patients with both UCH-L1 and UCH-L3 mRNA high tumors show a significantly poorer prognosis than those in the UCH-L1 or UCH-L3 mRNA low group) [Miyoshi 2006]; medicine (UCH-L1 has a putative but still undefined role in the ubiquitin-dependent protein degradation pathway. Postmortem analysis of human brains shows this pathway to be compromised in Alzheimers disease. A polymorphism in the UCH-L1 gene increases the risk of Alzheimers disease in females and also effects the risk of Parkinsons disease in Asian populations) [Lansbury 2006]
Application in Homo sapiens: medicine (UCH-L1 deficiency and impairment of the ubiquitin-dependent protein degradation pathway contributes to increased cell death observed in many lysosomal storage disorders) [Bifsha 2007]; degradation (a natural dodecapeptide amide from UCH-L3 with the sequence DPDELRFNAIAL is capable of binding to monoubiquitin and may enable the design of peptides with different affinities towards K48- and K63-linked polyubiquitin) [Roth 2007]; medicine (UCH-L1 is an important component of the ubiquitin-proteasome system and is linked to Parkinson´s, Huntington´s, Alzheimer´s disease and other neurodegenerative disorders. UCH-L1 is an attractive target for the development of new therapeutic approaches to Alzheimer´s disease) [Gong 2007]; medicine (interactions of mutant or carbonyl-modified UCH-L1 with other proteins constitute one of the causes of not only familial Parkinsons disease, but also sporadic Parkinsons disease. Carbonyl-modified and mutant UCH-L1 share common properties, e.g. adopt a similar aberrant structure, promote tubulin polymerization, show decreased ubiquitin binding, and both increased insolubility and interactions with proteins over 30 kDa compared with the wild-type) [Kabuta 2008]; medicine (Parkinson disease-associated UCH-L1 is regulated by reversible monoubiquitination involving auto-deubiquitination) [Meray 2007]; medicine (UCH-L1 is a potent molecular biomarker for monitoring early stage of neurodegeneration occurring under oxidative stress in elderly people of advanced age) [Toda 2007]; UCH-L1 and UCH-L3 may have a role in growth transformation [Rolen 2006]; Uch37 is responsible for isopeptidase activity [Yao 2006]; UCHL1 is a candidate aging-related protein [Ha 2006]; medicine (UCH-L1 expression seems to be associated with the metastatic potential of human renal cell carcinoma cell SN12C clones) [Tanaka 2008]; diagnostics (ubiquitin C-terminal hydrolase is a biomarker in humans for severe traumatic brain injury) [Papa 2010]; diagnostics (UCH-L1 is a biomarker for lymph node metastasis in colorectal cancer) [Ma 2010]; diagnostics (UCHL1 is a potential cerebrospinal fluid biomarker of neuronal loss in aneurysmal subarachnoid hemorrhage and presumably other CNS damage and disease states, overview) [Lewis 2010]; medicine (membrane-associated farnesylated UCH-L1 is a therapeutic target for Parkinson's disease) [Liu 2009b]; medicine (ubiquitin C-terminal hydrolase UCH-L3 is upregulated in normal or non-metastatic prostate cancer cells and is downregulated in metastatic prostate cancer cell lines. Knockdown of UCH-L3 in normal prostate cell line RWPE1 promotes epithelial-to-mesenchymal transition, an important process for cancer cell invasion and metastasis. The induction of epithelial-to-mesenchymal transition by UCH-L3 knockdown results in an increase of cell migration and invasion. Overexpression of UCH-L3 in highly metastatic prostate cancer cell line PC3 reverses epithelial-to-mesenchymal transition but an active site mutant of UCH-L3 does not) [Song 2014]
Application in Homo sapiens: medicine (expression of isoform UCHL1 is elevated in osteosarcoma compared with normal bone tissue. UCHL1 expression level is correlated with tumor maximum diameter, high rate of lung metastases and short survival time. Knockdown of UCHL1 in osteosarcoma cell MG-63 inhibits cell proliferation and significantly increases cell population in the G1 phase. Cyclins promoting G1/S phase transition are reduced after UCHL1 knockdown, including cell cycle regulator cyclin D1, cyclin E1 and CDK6. Inhibition of UCHL1 in MG-63 cells dramatically induces cell apoptosis. Downregulation of UCHL1 in MG-63 significantly inhibits cell invasion. There is a positive correlation between UCHL1 expression level and the Akt and ERK phosphorylation status) [Zheng 2015]; medicine (melanoma cells show a a widespread loss or reduced expression of ubiquitin C-terminal hydrolase UCHL1, which is directly correlated with promoter DNA hypermethylation. The subset of melanoma cells, which still express UCHL1, shows altered growth properties and tolerances against reactive oxygen species as compared to UCHL1-negative cells. UCHL1 may function as a new diagnostic biomarker or therapeutic target for the treatment of UCHL1-positive melanomas) [Wulfaenger 2013]; drug development (the enzyme may contribute to the pathogenesis of idiopathic pulmonary fibrosis and may be a potential therapeutic target) [Nan 2016]; pharmacology (covalent docking plus MD refinement of a representative set of known SARS-CoV inhibitors into OTUB2, OTUB1, and the PLpro from SARS-CoV-2 to probe their inhibitor binding and rationalize a deubiquitinase selectivity. It is pointed out that the structural differences in cellular deubiquitinases suggest that these enzymes may be different enough to be selectively targeted) [Sivakumar 2021]

Enzyme: EC 3.4.19.12: ubiquitinyl hydrolase 1.

References:
[Wilkinson 1998] Wilkinson, K.D. Ubiquitin C-terminal hydroase (1998), Handbook of proteolytic enzymes (Barrett, A. J. , Rawlings, N. D. , Woessner, J. F. , eds. ) Academic Press, , 660-663.
[Johnston 1997] Johnston, S.C.; Larsen, C.N.; Cook, W.J.; Wilkinson, K.D.; Hill, C.P. Crystal structure of a deubiquitinating enzyme (human UCH-L3) at 1.8 A resolution (1997), EMBO J., 16, 3787-3796.
[Lowe 1990] Lowe, J.; McDermott, H.; Landon, M.; Mayer, R.J.; Wilkinson, K.D. Ubiquitin carboxyl-terminal hydrolase (PGP9.5) is selectively present in ubiquitinated inclusion bodies characteristic of human neurodegenerative diseases (1990), J. Pathol., 161, 153-160.
[Pickart 1985] Pickart, C.M.; Rose, I.A. Ubiquitin carboxyl-terminal hydrolase acts on ubiquitin carboxyl-terminal amides (1985), J. Biol. Chem., 260, 7903-7910.
[Larsen 1996] Larsen, C.N.; Price, J.S.; Wilkinson, K.D. Substrate binding and catalysis by ubiquitin C-terminal hydrolases: identification of two active site residues (1996), Biochemistry, 35, 6735-6744.
[Falquet 1995] Falquet, L.; Paquet, N.; Frutiger, S.; Hughes, G.J.; Hoang-Van, K.; Jaton, J.C. A human de-ubiquitinating enzyme with both isopeptidase and peptidase activities in vitro (1995), FEBS Lett., 359, 73-77.
[Naviglio 1998] Naviglio, S.; Mattecucci, C.; Matoskova, B.; Nagase, T.; Nomura, N.; Di Fiore, P.P.; Draetta, G.F. UBPY: a growth-regulated human ubiquitin isopeptidase (1998), EMBO J., 17, 3241-3250.
[Gong 2000] Gong, L.; Kamitani, T.; Millas, S.; Yeh, E.T. Identification of a novel isopeptidase with dual specificity for ubiquitin- and NEDD8-conjugated proteins (2000), J. Biol. Chem., 275, 14212-14216.
[Mullally 2001] Mullally, J.E.; Moos, P.J.; Edes, K.; Fitzpatrick, F.A. Cyclopentenone prostaglandins of the J series inhibit the ubiquitin isopeptidase activity of the proteasome pathway (2001), J. Biol. Chem., 276, 30366-30373.
[Gabriel 2002] Gabriel, J.M.; Lacombe, T.; Carobbio, S.; Paquet, N.; Bisig, R.; Cox, J.A.; Jaton, J.C. Zinc is required for the catalytic activity of the human deubiquitinating isopeptidase T (2002), Biochemistry, 41, 13755-13766.
[Nishikawa 2003] Nishikawa, K.; Li, H.; Kawamura, R.; Osaka, H.; Wang, Y.L.; Hara, Y.; Hirokawa, T.; Manago, Y.; Amano, T.; Noda, M.; Aoki, S.; Wada, K. Alterations of structure and hydrolase activity of parkinsonism-associated human ubiquitin carboxyl-terminal hydrolase L1 variants (2003), Biochem. Biophys. Res. Commun., 304, 176-183.
[Son 2003] Son, O.L.; Kim, H.T.; Ji, M.H.; Yoo, K.W.; Rhee, M.; Kim, C.H. Cloning and expression analysis of a Parkinson's disease gene, uch-L1, and its promoter in zebrafish (2003), Biochem. Biophys. Res. Commun., 312, 601-607.
[Naito 2006] Naito, S.; Mochizuki, H.; Yasuda, T.; Mizuno, Y.; Furusaka, M.; Ikeda, S.; Adachi, T.; Shimizu, H.M.; Suzuki, J.; Fujiwara, S.; Okada, T.; Nishikawa, K.; Aoki, S.; Wada, K. Characterization of multimetric variants of ubiquitin carboxyl-terminal hydrolase L1 in water by small-angle neutron scattering (2006), Biochem. Biophys. Res. Commun., 339, 717-725.
[Case 2006] Case, A.; Stein, R.L. Mechanistic studies of ubiquitin C-terminal hydrolase L1 (2006), Biochemistry, 45, 2443-2452.
[Liu 2003] Liu, Y.; Lashuel, H.A.; Choi, S.; Xing, X.; Case, A.; Ni, J.; Yeh, L.A.; Cuny, G.D.; Stein, R.L.; Lansbury, P.T., Jr. Discovery of inhibitors that elucidate the role of UCH-L1 activity in the H1299 lung cancer cell line (2003), Chem. Biol., 10, 837-846.
[McCullough 2004] McCullough, J.; Clague, M.J.; Urbe, S. AMSH is an endosome-associated ubiquitin isopeptidase (2004), J. Cell Biol., 166, 487-492.
[Sakurai 2006] Sakurai, M.; Ayukawa, K.; Setsuie, R.; Nishikawa, K.; Hara, Y.; Ohashi, H.; Nishimoto, M.; Abe, T.; Kudo, Y.; Sekiguchi, M.; Sato, Y.; Aoki, S.; Noda, M.; Wada, K. Ubiquitin C-terminal hydrolase L1 regulates the morphology of neural progenitor cells and modulates their differentiation (2006), J. Cell Sci., 119, 162-171.
[Manago 2005] Manago, Y.; Kanahori, Y.; Shimada, A.; Sato, A.; Amano, T.; Sato-Sano, Y.; Setsuie, R.; Sakurai, M.; Aoki, S.; Wang, Y.L.; Osaka, H.; Wada, K.; Noda, M. Potentiation of ATP-induced currents due to the activation of P2X receptors by ubiquitin carboxy-terminal hydrolase L1 (2005), J. Neurochem., 92, 1061-1072.
[Barrachina 2006] Barrachina, M.; Castano, E.; Dalfo, E.; Maes, T.; Buesa, C.; Ferrer, I. Reduced ubiquitin C-terminal hydrolase-1 expression levels in dementia with Lewy bodies (2006), Neurobiol. Dis., 22, 265-273.
[Das 2006] Das, C.; Hoang, Q.Q.; Kreinbring, C.A.; Luchansky, S.J.; Meray, R.K.; Ray, S.S.; Lansbury, P.T.; Ringe, D.; Petsko, G.A. Structural basis for conformational plasticity of the Parkinson's disease-associated ubiquitin hydrolase UCH-L1 (2006), Proc. Natl. Acad. Sci. USA, 103, 4675-4680.
[Misaghi 2005] Misaghi, S.; Galardy, P.J.; Meester, W.J.; Ovaa, H.; Ploegh, H.L.; Gaudet, R. Structure of the ubiquitin hydrolase UCH-L3 complexed with a suicide substrate (2005), J. Biol. Chem., 280, 1512-1520.
[Hassiepen 2007] Hassiepen, U.; Eidhoff, U.; Meder, G.; Bulber, J.F.; Hein, A.; Bodendorf, U.; Lorthiois, E.; Martoglio, B. A sensitive fluorescence intensity assay for deubiquitinating proteases using ubiquitin-rhodamine110-glycine as substrate (2007), Anal. Biochem., 371, 201-207.
[Takami 2007] Takami, Y.; Nakagami, H.; Morishita, R.; Katsuya, T.; Cui, T.X.; Ichikawa, T.; Saito, Y.; Hayashi, H.; Kikuchi, Y.; Nishikawa, T.; Baba, Y.; Yasuda, O.; Rakugi, H.; Ogihara, T.; Kaneda, Y. Ubiquitin carboxyl-terminal hydrolase L1, a novel deubiquitinating enzyme in the vasculature, attenuates NF-kappaB activation (2007), Arterioscler. Thromb. Vasc. Biol., 27, 2184-2190.
[Schweitzer 2006] Schweitzer, K.; Decker, E.; Zhu, L.; Miller, R.E.; Mirra, S.S.; Spina, S.; Ghetti, B.; Wang, M.; Murrell, J. Aberrantly regulated proteins in frontotemporal dementia (2006), Biochem. Biophys. Res. Commun., 348, 465-472.
[Wicks 2006] Wicks, S.J.; Grocott, T.; Haros, K.; Maillard, M.; ten Dijke, P.; Chantry, A. Reversible ubiquitination regulates the Smad/TGF-beta signalling pathway (2006), Biochem. Soc. Trans., 34, 761-763.
[Hirayama 2007] Hirayama, K.; Aoki, S.; Nishikawa, K.; Matsumoto, T.; Wada, K. Identification of novel chemical inhibitors for ubiquitin C-terminal hydrolase-L3 by virtual screening (2007), Bioorg. Med. Chem., 15, 6810-6818.
[Carolan 2006] Carolan, B.J.; Heguy, A.; Harvey, B.G.; Leopold, P.L.; Ferris, B.; Crystal, R.G. Up-regulation of expression of the ubiquitin carboxyl-terminal hydrolase L1 gene in human airway epithelium of cigarette smokers (2006), Cancer Res., 66, 10729-10740.
[Miyoshi 2006] Miyoshi, Y.; Nakayama, S.; Torikoshi, Y.; Tanaka, S.; Ishihara, H.; Taguchi, T.; Tamaki, Y.; Noguchi, S. High expression of ubiquitin carboxy-terminal hydrolase-L1 and -L3 mRNA predicts early recurrence in patients with invasive breast cancer (2006), Cancer Sci., 97, 523-529.
[Lansbury 2006] Lansbury, P.T. Improving synaptic function in a mouse model of AD (2006), Cell, 126, 655-657.
[Bifsha 2007] Bifsha, P.; Landry, K.; Ashmarina, L.; Durand, S.; Seyrantepe, V.; Trudel, S.; Quiniou, C.; Chemtob, S.; Xu, Y.; Gravel, R.A.; Sladek, R.; Pshezhetsky, A.V. Altered gene expression in cells from patients with lysosomal storage disorders suggests impairment of the ubiquitin pathway (2007), Cell Death Differ., 14, 511-523.
[Roth 2007] Roth, G.; Freund, S.; Moehrle, B.; Woellner, K.; Bruenjes, J.; Gauglitz, G.; Wiesmueller, K.H.; Jung, G. Ubiquitin binds to a short peptide segment of hydrolase UCH-L3: a study by FCS, RIfS, ITC and NMR (2007), Chembiochem, 8, 323-331.
[Gong 2007] Gong, B.; Leznik, E. The role of ubiquitin C-terminal hydrolase L1 in neurodegenerative disorders (2007), Drug News Perspect., 20, 365-370.
[Kabuta 2008] Kabuta, T.; Setsuie, R.; Mitsui, T.; Kinugawa, A.; Sakurai, M.; Aoki, S.; Uchida, K.; Wada, K. Aberrant molecular properties shared by familial Parkinsons disease-associated mutant UCH-L1 and carbonyl-modified UCH-L1 (2008), Hum. Mol. Genet., 17, 1482-1496.
[Meray 2007] Meray, R.K.; Lansbury, P.T. Reversible monoubiquitination regulates the Parkinson disease-associated ubiquitin hydrolase UCH-L1 (2007), J. Biol. Chem., 282, 10567-10575.
[Toda 2007] Toda, T.; Nakamura, M.; Morisawa, H.; Hirota, M. Proteomic identification of oxidative-stress-reporting biomarkers differentially secreted from human neuroblastoma SH-SY5Y cells (2007), J. Electrophor., 51, 21-26.
[Rolen 2006] Rolen, U.; Kobzeva, V.; Gasparjan, N.; Ovaa, H.; Winberg, G.; Kisseljov, F.; Masucci, M.G. Activity profiling of deubiquitinating enzymes in cervical carcinoma biopsies and cell lines (2006), Mol. Carcinog., 45, 260-269.
[Yao 2006] Yao, T.; Song, L.; Xu, W.; DeMartino, G.N.; Florens, L.; Swanson, S.K.; Washburn, M.P.; Conaway, R.C.; Conaway, J.W.; Cohen, R.E. Proteasome recruitment and activation of the Uch37 deubiquitinating enzyme by Adrm1 (2006), Nat. Cell Biol., 8, 994-1002.
[Ha 2006] Ha, M.K.; Soo Cho, J.; Baik, O.R.; Lee, K.H.; Koo, H.S.; Chung, K.Y. Caenorhabditis elegans as a screening tool for the endothelial cell-derived putative aging-related proteins detected by proteomic analysis (2006), Proteomics, 6, 3339-3351.
[Drag 2008] Drag, M.; Mikolajczyk, J.; Bekes, M.; Reyes-Turcu, F.E.; Ellman, J.A.; Wilkinson, K.D.; Salvesen, G.S. Positional-scanning fluorigenic substrate libraries reveal unexpected specificity determinants of DUBs (deubiquitinating enzymes) (2008), Biochem. J., 415, 367-375.
[Tanaka 2008] Tanaka, T.; Kuramitsu, Y.; Fujimoto, M.; Naito, S.; Oka, M.; Nakamura, K. Downregulation of two isoforms of ubiquitin carboxyl-terminal hydrolase isozyme L1 correlates with high metastatic potentials of human SN12C renal cell carcinoma cell clones (2008), Electrophoresis, 29, 2651-2659.
[Yu 2008] Yu, J.; Tao, Q.; Cheung, K.F.; Jin, H.; Poon, F.F.; Wang, X.; Li, H.; Cheng, Y.Y.; Roecken, C.; Ebert, M.P.; Chan, A.T.; Sung, J.J. Epigenetic identification of ubiquitin carboxyl-terminal hydrolase L1 as a functional tumor suppressor and biomarker for hepatocellular carcinoma and other digestive tumors (2008), Hepatology, 48, 508-518.
[Wang 2008] Wang, W.J.; Li, Q.Q.; Xu, J.D.; Cao, X.X.; Li, H.X.; Tang, F.; Chen, Q.; Yang, J.M.; Xu, Z.D.; Liu, X.P. Over-expression of ubiquitin carboxy terminal hydrolase-L1 induces apoptosis in breast cancer cells (2008), Int. J. Oncol., 33, 1037-1045.
[Enesa 2008] Enesa, K.; Zakkar, M.; Chaudhury, H.; Luong, l.e..A.; Rawlinson, L.; Mason, J.C.; Haskard, D.O.; Dean, J.L.; Evans, P.C. NF-kappaB suppression by the deubiquitinating enzyme Cezanne: a novel negative feedback loop in pro-inflammatory signaling (2008), J. Biol. Chem., 283, 7036-7045.
[Rolen 2009] Rolen, U.; Freda, E.; Xie, J.; Pfirmann, T.; Frisan, T.; Masucci, M.G. The Ubiquitin C-terminal Hydrolase UCH-L1 regulates B-cell proliferation and integrin activation (2009), J. Cell. Mol. Med., 13, 1666-1678.
[Misaghi 2009] Misaghi, S.; Ottosen, S.; Izrael-Tomasevic, A.; Arnott, D.; Lamkanfi, M.; Lee, J.; Liu, J.; ORourke, K.; Dixit, V.M.; Wilson, A.C. Association of C-terminal ubiquitin hydrolase BAP1 with cell cycle regulator HCF-1 (2009), Mol. Cell. Biol., 29, 2181-2192.
[Setsuie 2009] Setsuie, R.; Sakurai, M.; Sakaguchi, Y.; Wada, K. Ubiquitin dimers control the hydrolase activity of UCH-L3 (2009), Neurochem. Int., 54, 314-321.
[Nishio 2009] Nishio, K.; Kim, S.W.; Kawai, K.; Mizushima, T.; Yamane, T.; Hamazaki, J.; Murata, S.; Tanaka, K.; Morimoto, Y. Crystal structure of the de-ubiquitinating enzyme UCH37 (human UCH-L5) catalytic domain (2009), Biochem. Biophys. Res. Commun., 390, 855-860.
[Andersson 2009] Andersson, F.I.; Jackson, S.E.; Hsu, S.T. Backbone assignments of the 26 kDa neuron-specific ubiquitin carboxyl-terminal hydrolase L1 (UCH-L1) (2009), Biomol. NMR Assign., 4, 41-43.
[Weber 2009] Weber, B.; Schaper, C.; Wang, Y.; Scholz, J.; Bein, B. Interaction of the ubiquitin carboxyl terminal esterase L1 with alpha(2)-adrenergic receptors inhibits agonist-mediated p44/42 MAP kinase activation (2009), Cell. Signal., 21, 1513-1521.
[Wu 2010] Wu, Y.R.; Chen, C.M.; Chen, Y.C.; Chao, C.Y.; Ro, L.S.; Fung, H.C.; Hsiao, Y.C.; Hu, F.J.; Lee-Chen, G.J. Ubiquitin specific proteases USP24 and USP40 and ubiquitin thiolesterase UCHL1 polymorphisms have synergic effect on the risk of Parkinsons disease among Taiwanese (2010), Clin. Chim. Acta, 411, 955-958.
[Papa 2010] Papa, L.; Akinyi, L.; Liu, M.C.; Pineda, J.A.; Tepas, J.J.; Oli, M.W.; Zheng, W.; Robinson, G.; Robicsek, S.A.; Gabrielli, A.; Heaton, S.C.; Hannay, H.J.; Demery, J.A.; Brophy, G.M.; Layon, J.; Robertson, C.S.; Hayes, R.L.; Wang, K.K. Ubiquitin C-terminal hydrolase is a novel biomarker in humans for severe traumatic brain injury (2010), Crit. Care Med., 38, 138-144.
[Ma 2010] Ma, Y.; Zhao, M.; Zhong, J.; Shi, L.; Luo, Q.; Liu, J.; Wang, J.; Yuan, X.; Huang, C. Proteomic profiling of proteins associated with lymph node metastasis in colorectal cancer (2010), J. Cell. Biochem., 110, 1512-1519.
[Lewis 2010] Lewis, S.B.; Wolper, R.; Chi, Y.Y.; Miralia, L.; Wang, Y.; Yang, C.; Shaw, G. Identification and preliminary characterization of ubiquitin C terminal hydrolase 1 (UCHL1) as a biomarker of neuronal loss in aneurysmal subarachnoid hemorrhage (2010), J. Neurosci. Res., 88, 1475-1484.
[Seliger 2009a] Seliger, B.; Handke, D.; Schabel, E.; Bukur, J.; Lichtenfels, R.; Dammann, R. Epigenetic control of the ubiquitin carboxyl terminal hydrolase 1 in renal cell carcinoma (2009), J. Transl. Med., 7, 90.
[Zetterberg 2010] Zetterberg, M.; Sjoelander, A.; von Otter, M.; Palmer, M.S.; Landgren, S.; Minthon, L.; Wallin, A.; Andreasen, N.; Blennow, K.; Zetterberg, H. Ubiquitin carboxy-terminal hydrolase L1 (UCHL1) S18Y polymorphism in Alzheimers disease (2010), Mol. Neurodegener., 5, 11.
[Mitsui 2010] Mitsui, T.; Hirayama, K.; Aoki, S.; Nishikawa, K.; Uchida, K.; Matsumoto, T.; Kabuta, T.; Wada, K. Identification of a novel chemical potentiator and inhibitors of UCH-L1 by in silico drug screening (2010), Neurochem. Int., 56, 679-686.
[Bheda 2009a] Bheda, A.; Yue, W.; Gullapalli, A.; Whitehurst, C.; Liu, R.; Pagano, J.S.; Shackelford, J. Positive reciprocal regulation of ubiquitin C-terminal hydrolase L1 and beta-catenin/TCF signaling (2009), PLoS ONE, 4, e5955.
[Liu 2009b] Liu, Z.; Meray, R.K.; Grammatopoulos, T.N.; Fredenburg, R.A.; Cookson, M.R.; Liu, Y.; Logan, T.; Lansbury, P.T. Membrane-associated farnesylated UCH-L1 promotes alpha-synuclein neurotoxicity and is a therapeutic target for Parkinsons disease (2009), Proc. Natl. Acad. Sci. USA, 106, 4635-4640.
[Boudreaux 2010] Boudreaux, D.A.; Maiti, T.K.; Davies, C.W.; Das, C. Ubiquitin vinyl methyl ester binding orients the misaligned active site of the ubiquitin hydrolase UCHL1 into productive conformation (2010), Proc. Natl. Acad. Sci. USA, 107, 9117-9122.
[Day 2010] Day, I.N.; Thompson, R.J. UCHL1 (PGP 9.5): neuronal biomarker and ubiquitin system protein (2010), Prog. Neurobiol., 90, 327-362.
[Song 2014] Song, H.M.; Lee, J.E.; Kim, J.H. Ubiquitin C-terminal hydrolase-L3 regulates EMT process and cancer metastasis in prostate cell lines (2014), Biochem. Biophys. Res. Commun., 452, 722-727.
[Davies 2012] Davies, C.W.; Chaney, J.; Korbel, G.; Ringe, D.; Petsko, G.A.; Ploegh, H.; Das, C. The co-crystal structure of ubiquitin carboxy-terminal hydrolase L1 (UCHL1) with a tripeptide fluoromethyl ketone (Z-VAE(OMe)-FMK) (2012), Bioorg. Med. Chem. Lett., 22, 3900-3904.
[Zheng 2015] Zheng, S.; Qiao, G.; Min, D.; Zhang, Z.; Lin, F.; Yang, Q.; Feng, T.; Tang, L.; Sun, Y.; Zhao, H.; Li, H.; Yu, W.; Yang, Y.; Shen, Z.; Yao, Y. Heterogeneous expression and biological function of ubiquitin carboxy-terminal hydrolase-L1 in osteosarcoma (2015), Cancer Lett., 359, 36-46.
[Wulfaenger 2013] Wulfaenger, J.; Biehl, K.; Tetzner, A.; Wild, P.; Ikenberg, K.; Meyer, S.; Seliger, B. Heterogeneous expression and functional relevance of the ubiquitin carboxyl-terminal hydrolase L1 in melanoma (2013), Int. J. Cancer, 133, 2522-2532.
[Nan 2016] Nan, L.; Jacko, A.M.; Tan, J.; Wang, D.; Zhao, J.; Kass, D.J.; Ma, H.; Zhao, Y. Ubiquitin carboxyl-terminal hydrolase-L5 promotes TGFbeta-1 signaling by de-ubiquitinating and stabilizing Smad2/Smad3 in pulmonary fibrosis (2016), Sci. Rep., 6, 33116 .
[Sivakumar 2021] Sivakumar, D.; Stein, M. Binding of SARS-CoV covalent non-covalent inhibitors to the SARS-CoV-2 papain-like protease and ovarian tumor domain deubiquitinases (2021), Biomolecules, 11, 802 .